MNXR193194: reaction in the MetaNetX namespace

Reaction: a holo-[hydroxymethylbilane synthase] (MNXM1134427) + porphobilinogen (MNXM554) = a holo [hydroxymethylbilane synthase] ES intermediate (MNXM1134435) + NH4(+) (MNXM729302)
Mass and charge balanced.
Compounds:
- a holo-[hydroxymethylbilane synthase] (MNXM1134427; metacycM:Holo-Hydroxymethylbilane-Synthase), C23H23N3O9S*2, charge -4, SMILES [*]N[C@@H](CSCC1=C(CC(=O)[O-])C(CCC(=O)[O-])=C(CC2=C(CC(=O)[O-])C(CCC(=O)[O-])=CN2)N1)C([*])=O
- porphobilinogen (MNXM554; chebi:58126), C10H13N2O4, charge -1, SMILES [NH3+]CC1=C(CC(=O)[O-])C(CCC(=O)[O-])=CN1
- a holo [hydroxymethylbilane synthase] ES intermediate (MNXM1134435; metacycM:Hydroxymethylbilane-Synthase-ES), C33H32N4O13S*2, charge -6, SMILES [*]N[C@@H](CSCC1=C(CC(=O)[O-])C(CCC(=O)[O-])=C(CC2=C(CC(=O)[O-])C(CCC(=O)[O-])=C(CC3=C(CC(=O)[O-])C(CCC(=O)[O-])=CN3)N2)N1)C([*])=O
- NH4(+) (MNXM729302; chebi:28938), H4N, charge 1, SMILES [H][N+]([H])([H])[H]

The same reaction in each source database:
- MetaCyc RXN-21526: a holo-[hydroxymethylbilane synthase] + porphobilinogen => a holo [hydroxymethylbilane synthase] ES intermediate + ammonium
